Reaction: (S)-1-pyrroline-5-carboxylate (MNXM1105060) + NADP(+) (MNXM5) + phosphate (MNXM9) + H2O (WATER) = Glutamate 5 Phosphate (MNXM525958) + NADPH (MNXM738702)
Not balanced or not checked.
Compounds:
- (S)-1-pyrroline-5-carboxylate (MNXM1105060; chebi:17388), C5H6NO2, charge -1, SMILES O=C([O-])[C@@H]1CCC=N1
- NADP(+) (MNXM5; chebi:58349), C21H25N7O17P3, charge -3, SMILES NC(=O)C1=CC=C[N+]([C@@H]2O[C@H](COP(=O)([O-])OP(=O)([O-])OC[C@H]3O[C@@H](N4C=NC5=C4N=CN=C5N)[C@H](OP(=O)([O-])[O-])[C@@H]3O)[C@@H](O)[C@H]2O)=C1
- phosphate (MNXM9; chebi:43474), HO4P, charge -2, SMILES [H]OP(=O)([O-])[O-]
- H2O (WATER; mnx:WATER), H2O, charge 0, SMILES [H]O[H]
- Glutamate 5 Phosphate (MNXM525958; seedM:cpd29992)
- NADPH (MNXM738702; chebi:57783), C21H26N7O17P3, charge -4, SMILES NC(=O)C1=CN([C@@H]2O[C@H](COP(=O)([O-])OP(=O)([O-])OC[C@H]3O[C@@H](N4C=NC5=C4N=CN=C5N)[C@H](OP(=O)([O-])[O-])[C@@H]3O)[C@@H](O)[C@H]2O)C=CC1

The same reaction in each source database:
- ModelSEED: NADPH + H+ + Glutamate 5 Phosphate = H2O + NADP + Phosphate + 1-Pyrroline-5-carboxylate

Names: Glutamate 5 Semialdehyde Dehydrogenase; JM_Cre_267; glutamate-5-semialdehyde dehydrogenase
EC numbers: 1.2.1.41 (glutamate-5-semialdehyde dehydrogenase)
Source identifiers: ModelSEED rxn33945
MetaNetX MNXR180451
